Regulator: thioridazine
Type: chemical
Organism: Homo sapiens
Identifier: CHEBI:9566

Targets:
1. thioridazine (chemical) down-regulates the activity of HTR1A by chemical inhibition. PMID 9760039